Orc3 (MGI:MGI:1354944)
GO-CAM causal activity model. Organism: Mus musculus.

Annotated activities:
- Orc3 acts causally upstream of or within DNA replication [PMID 10702681]
- Orc3 acts causally upstream of or within neural precursor cell proliferation (occurs in cerebral cortex; acts on population of forebrain radial glial cell) [PMID 21185282]